Atm (ATM serine/threonine kinase)
Rattus norvegicus, PhosphoSitePlus kinase-substrate dataset

Notation: residue and position, then seven residues on each side, with modifiable residues in lower case

Substrates (4):
- Atm (ATM serine/threonine kinase): S1988 sPTFEEGsQGTTISS (in vivo, human kinase)
- Dbn1 (drebrin 1): S659 SEGYFSQsQEEEFAQ (in vivo)
- Eif4ebp1 (eukaryotic translation initiation factor 4E binding protein 1): S111 KRAGGEEsQFEMDI_ in eIF_4EBP (in vivo and in vitro, human kinase)
- Tp53 (tumor protein p53): S15 MsIELPLsQEtFsCL in P53_TAD (in vivo, human kinase)
